EC 1.14.13.39: nitric-oxide synthase (NADPH) (BRENDA) (part 7 of 15)
Reaction: 2 L-arginine + 2 NADPH + 2 H+ + 2 O2 = 2 Nomega-hydroxy-L-arginine + 2 NADP+ + 2 H2O

Inhibitors (-):
- Ngamma,Ngamma'-dimethyl-L-arginine has no inhibitory effect; Bos taurus [Nam 1998]
- a protein-based system is developed in which ligand inhibition can be rapidly evaluated in vitro; Bacillus subtilis subsp. subtilis [Holden 2014]
- although H4B binding seems unable to affect iNOSoxy capacity to activate peroxynitrite decomposition, the binding of Arg and citrulline at the distal side of the heme pocket drastically reduces peroxynitrite activation; Mus musculus [Marechal 2007]
- anthrax lethal factor potentially cleaves the regions (L191-Q192 and D264-N265) close to the NH2-terminus of neuronal nitric oxide synthase; inducible nitric oxide synthase is resistant to anthrax lethal factor-mediated cleavage; Rattus norvegicus [Kim 2008]
- ethanol intake reduces eNOS and increases iNOS protein levels, while mRNA levels remain unaffected in female rat aorta; Rattus norvegicus [Tirapelli 2008]
- fibroblast growth factor-2 treatment up-regulates the enzyme in tectume, but down-regulates it in the optic nerve, overview; Lithobates pipiens [Soto 2006]
- inhibition of PSD-95/nNOS interaction by the nNOSalpha beta-finger antibody; Mus musculus, Rattus norvegicus [Langnaese 2007]
- inhibitory activity for coumarin derivatives, inhibitor screening, overview; Mus musculus [Jackson 2005]
- interleukin-1 induces the degradation of isozyme iNOS, iNOS protein levels in osteoarthritic chondrocytes decreases to 45.4% of the control upon treatment with interleukin-1 for 15 min, and are further reduced to 41.5% when the treatment period is extended to 2 h; tissue necrosis factor-alpha induces nNOS disappearance, interleukin-1 induces the degradation of nNOS; Homo sapiens [Rosa 2008]
- no inhibition by 4-(3-amino-propoxy)-6-chloro-1H-quinolin-2-one trifluoroacetic acid salt; Homo sapiens [Jackson 2005]
- no inhibition by 4-(3-amino-propoxy)-6-chloro-1H-quinolin-2-one trifluoroacetic acid salt and thiocoumarin; Rattus norvegicus [Jackson 2005]
- no inhibitor of NADPH-diaphorase activity: methotrexate; Rattus norvegicus [Schmidt 1992]
- not inhibitory: N-nitro-D-arginine methyl ester at 0.5 mM; Aplysia californica [Bodnarova 2005]
- not inhibitory: N-nitro-L-arginine methyl ester, or specific inhibitor of inducible NOS, 1400W; Mus musculus [Lacza 2003]
- paraformaldehyde fixation of rat brain abolishes NOS activity in particulate and cytosolic fractions; Rattus norvegicus [Seckler 2020]
- the macrophage enzyme is not inhibited by calmodulin antagonists (N-4-aminobutyl-), (N-6-aminohexyl)-5-chloro-2-naphthalene sulfonamide; Mus musculus [Stuehr 1991a]
- the macrophage enzyme is not inhibited by calmodulin antagonists (N-4-aminobutyl-), (N-6-aminohexyl)-5-chloro-2-naphthalene sulfonamide; the macrophage enzyme is not inhibited by calmodulin antagonists (N-6-aminohexyl)-1-naphthalene sulfonamide; Rattus norvegicus [Yui 1991a, Yui 1991b]
- there is decreased eNOS activity in tight-skin 1-mouse skin tissue; Mus musculus [Dooley 2008]
- (4S)-N-(4-amino-5-[aminoethyl]aminopentyl)-N''-nitroguanidine; Homo sapiens [Igarashi 2009]
- 1,5,6,7-tetrahydro-2H-azepin-2-imines; Rattus norvegicus [Jackson 2005]
- 1-phenylimidazole (reversible inhibition of endothelial enzyme, competitive versus L-arginine and tetrahydrobiopterin, no inhibition of cytochrome c reduction); Bos taurus [Wolff 1994]
- 2',3'-dialdehyde of NADPH (at concentrations of 40times the apparent Km-value or after prolonged incubation, independent of Ca2+/calmodulin, L-arginine or tetrahydrobiopterin, NADPH prevents inhibition, the NADPH-diaphorase activity of the enzyme is less sensitive than the nitric oxide synthase activity); Rattus norvegicus [Schmidt 1992]
- 2-aminopyridine derivatives (highly selective inhibitors); Mus musculus [Jackson 2005]
- 3,4-dihydro-1-isoquinolinamines; Mus musculus [Jackson 2005]
- 3-[cis-4'-[(6''-aminopyridin-2''-yl)methyl]pyrrolidin-3'-ylamino]propan-1-ol; Homo sapiens [Igarashi 2009]
- 3-bromo-7-nitroindazole (nNOS-specific inhibitor, complete inhibition at 0.01 mM); Homo sapiens [Mikula 2009]
- 4-(3-amino-propoxy)-1-benzopyran-2-one hydrochloric acid salt (IC50: 0.0076 mM); Homo sapiens [Jackson 2005]
- 4-(3-amino-propoxy)-1-benzopyran-2-one hydrochloric acid salt (IC50: 0.0091 mM); Rattus norvegicus [Jackson 2005]
- 4-(3-amino-propoxy)-1-benzopyran-2-one hydrochloric acid salt (IC50: 0.0119 mM); Mus musculus [Jackson 2005]
- 4-(3-amino-propoxy)-6-chloro-1H-quinolin-2-one trifluoroacetic acid salt (IC50: 410 nM, pharmacokinetic profile); Mus musculus [Jackson 2005]
- 4-(3-dimethylamino-propoxy)-1-benzopyran-2-one hydrochloric acid salt (IC50: 0.004 mM); Homo sapiens [Jackson 2005]
- 4-(3-dimethylamino-propoxy)-1-benzopyran-2-one hydrochloric acid salt (IC50: 0.01 mM); Mus musculus, Rattus norvegicus [Jackson 2005]
- 4-(3-dimethylamino-propoxy)-1H-quinolin-2-one (IC50: 0.0026 mM); Homo sapiens [Jackson 2005]
- 4-(3-dimethylamino-propoxy)-1H-quinolin-2-one (IC50: 0.010 mM); Rattus norvegicus [Jackson 2005]
- 4-(3-dimethylamino-propoxy)-1H-quinolin-2-one (IC50: 0.0104 mM); Mus musculus [Jackson 2005]
- 4-oxononenal (ONE, a highly bioreactive agent, able to inhibit eNOS activity and NO production. It can posttranslationally modify the enzyme in the placenta); Homo sapiens [Guerby 2021]
- 5,6,7,8-tetrahydrobiopterin (quenches the uncoupled reactions and results in much less reactive oxygen species formation, whereas the presence of redox-incompetent 7,8-dihydrobiopterin demonstrates little quenching effect); Rattus norvegicus [Gao 2007]
- 6(R,S)-methyl-5-deazatetrahydropterin; Mus musculus [Hevel 1992]
- 6-([[(3R,5S)-5-[[(6-amino-4-methylpyridin-2-yl)methoxy]methyl]pyrrolidin-3-yl]oxy]methyl)-4-methylpyridin-2-amine (exhibits antimicrobial properties); Bacillus subtilis subsp. subtilis [Holden 2014]
- 6-[[(2S,3S)-2-amino-3-[(6-amino-4-methylpyridin-2-yl)methoxy]butoxy]methyl]-4-methylpyridin-2-amine (exhibits antimicrobial properties); Bacillus subtilis subsp. subtilis [Holden 2014]
- 6-chloro-4-(3-aminopropoxy)-1-benzopyran-2-one trifluoroacetic acid salt (IC50: 0.00056 mM, pharmacokinetic profile); Rattus norvegicus [Jackson 2005]
- 6-chloro-4-(3-aminopropoxy)-1-benzopyran-2-one trifluoroacetic acid salt (IC50: 60 nM, pharmacokinetic profile); Mus musculus [Jackson 2005]
- 6-chloro-4-(3-aminopropoxy)-1-benzopyran-2-one trifluoroacetic acid salt (IC50: 90 nM, pharmacokinetic profile); Homo sapiens [Jackson 2005]
- 6-chloro-4-(3-dimethylamino-propoxy)-1-benzopyran-2-one hydrochloric acid salt (IC50: 0.0012 mM); Mus musculus [Jackson 2005]
- 6-chloro-4-(3-dimethylamino-propoxy)-1-benzopyran-2-one hydrochloric acid salt (IC50: 0.0041 mM); Homo sapiens [Jackson 2005]
- 6-chloro-4-(3-dimethylamino-propoxy)-1-benzopyran-2-one hydrochloric acid salt (IC50: 0.008 mM); Rattus norvegicus [Jackson 2005]
- 6-chloro-4-(3-methylamino-propoxy)-1-benzopyran-2-one trifluoroacetic acid salt (IC50: 0.00011mM); Homo sapiens [Jackson 2005]
- 6-chloro-4-(3-methylamino-propoxy)-1-benzopyran-2-one trifluoroacetic acid salt (IC50: 0.00025mM); Mus musculus [Jackson 2005]
- 6-chloro-4-(3-methylamino-propoxy)-1-benzopyran-2-one trifluoroacetic acid salt (IC50: 0.00053mM); Rattus norvegicus [Jackson 2005]
- 6-n-propyl-2-thyouracil (0.1 mg 6-n-propyl-2-thyouracil decreases nNOS activity to 45% compared to control); Rattus norvegicus [Serfozo 2008]
- 7-nitroindazole; Homo sapiens, Rattus norvegicus, Bacillus subtilis subsp. subtilis [Enkhbaatar 2003, Calderon-Cortes 2006, Holden 2014]
- 7-nitroindazole (inhibits the neuronal NOS in vivo and reduces L-DOPA-induced dyskinesias in a rat model of parkinsonism. The rats show a lack of tolerance for the anti-dyskinetic effects); Rattus norvegicus [Novaretti 2010]
- 7-nitroindazole (neuronal NOS inhibitor); Rattus norvegicus [Lu 2008]
- 7-nitroindazole (reversible inhibition of endothelial enzyme, competitive versus tetrahydrobiopterin, no inhibition of cytochrome c reduction); Bos taurus [Wolff 1994]
- 7-nitroindazole (weak inhibition); Ovis aries [Garcia-Pascual 1996]
- A-23187 (high levels of A-23187 inhibit nNOS activity); Rattus norvegicus [Cantoni 2008]
- agmatine (at lower concentration than the Ki value agmatine leads to time-, concentration-, NADPH- and calmodulin-dependent inhibition of the neuronal enzyme in presence of calmodulin; causes an increase in NADPH oxidase activity of the enzyme); Homo sapiens [Demady 2001]
- aminoguanidine; Nicotiana tabacum [Chandok 2003]
- aminoguanidine (0.01 mM, about 40% residual activity); Staphylococcus aureus [Hong 2003]
- AR-C102222 (1,2-dihydro-4-quinazolinamine derivative); Mus musculus, Rattus norvegicus [Jackson 2005]
- AR-C85016 (1,2-dihydro-4-quinazolinamine derivative); Mus musculus, Rattus norvegicus [Jackson 2005]
- AR-R17477; Homo sapiens, Mus musculus, Rattus norvegicus [Fedorov 2004]
- Ca2+ (high levels of Ca2+ inhibit nNOS activity); Rattus norvegicus [Cantoni 2008]
- Ca2+ (preincubation at 37°C leads to time-dependent inhibition of the enzyme); Rattus norvegicus [Mittal 1994]
- Calcineurin; Rattus norvegicus [Mittal 1994]
- Calmidazolium; Homo sapiens [Schmidt 1991]
- Calmidazolium (calmodulin antagonist); Rattus norvegicus [Bush 1992]
- Calmidazolium (calmodulin antagonist; complete inhibition); Mus musculus [Lacza 2001]
- Calmidazolium (in absence of calmodulin); Rattus norvegicus [Sheng 1996]
- carbon monoxide (carbon monoxide down-regulates iNOS activity by reducing its expression level or by inhibiting its activity by converting it to an inactive P420 form, the presence of dithiothreitol, L-Arg, or H4B partially inhibits the iNOSP450 to iNOSP420 conversion, whereas the presence of both L-Arg and 5,6,7,8-tetrahydro-L-biopterin completely prevents the transition); Rattus norvegicus [Sabat 2009]
- CO; Mus musculus, Rattus norvegicus [Stuehr 1992, White 1992, Rusche 1998]
- CO (partially purified rat cerebellum enzyme); Rattus norvegicus [White 1992]
- CO/O2 (80%:20%, mixture); Mus musculus [White 1992]
- cyanide (heme-blocker inhibits superoxide formation after pretreatment of the enzyme); Homo sapiens [Xia 1998]
- cyanide (pretreatment); Rattus norvegicus [Campos 1995]
- Di-2-thienyliodonium (competitive, irreversible, complete, time and temperature dependent inhibition); Mus musculus [Stuehr 1991b]
- dimethylarginine; Mammalia [Wu 2009]
- diphenylene iodonium (competitive, irreversible, complete, time and temperature dependent inhibition); Mus musculus [Stuehr 1991b]
- diphenylene iodonium (inhibition of superoxide production of recombinant isoform III); Bos taurus [Wever 1997]
- EDTA (brain enzyme); Rattus norvegicus, Felis catus [Knowles 1990a, Cote 1996]
- EDTA (inhibits at concentrations above 0.01 mM); Bos taurus [Presta 1997]
- EDTA (no inhibition); Mus musculus [Stuehr 1991a]
- EGTA; Leishmania amazonensis [Genestra 2006]
- ethylene glycol bis(beta-amino-ethylether)-N,N,N',N'-tetraacetic acid; Felis catus [Cote 1996]
- ethylene glycol bis(beta-amino-ethylether)-N,N,N',N'-tetraacetic acid (i.e. EGTA, complete inhibition of cytosolic enzyme, partial inhibition of particulate enzyme); Mus musculus, Bos taurus, Rattus norvegicus [Stuehr 1991a, Hecker 1991, Yui 1991a]
- Gly-methyl-L-arginine (inhibition of the isozymes in absence or presence of L-arginine); Oreochromis mossambicus x niloticus [Wang 2007a]
- H2O2 (alters heme group, decrease in activity); Homo sapiens [Demady 2001]
- imidazole (heme-blocker inhibits superoxide formation after pretreatment of the enzyme); Homo sapiens [Xia 1998]
- imidazole (inhibition of the endothelial enzyme, competitive versus L-arginine, no inhibition of cytochrome c reduction); Bos taurus [Wolff 1994]
- imidazole (the enzyme forms a sixcoordinate low-spin complex with inhibitor imidazole, interaction analysis); Bacillus anthracis [Midha 2005]
- inhibitor NS1 (is a new prototype of a reversible inhibitor of constitutive NOS targeting their reductase domain. NS1 is designed by molecular modelling, by replacing the imbedded NADP cofactor in neuronal NOS reductase domain. NS1 shares with NADPH the nucleotide moiety that allows proper targeting to the NADPH site. NS1 competes with NADPH binding); Homo sapiens, Mus musculus [Rouaud 2014]
- Iodoniumdiphenyl (competitive, irreversible, complete, time and temperature dependent inhibition); Mus musculus [Stuehr 1991b]
- L-arginine (L-arginine strongly stimulates oxygen consumption of eNOS and inhibits that of nNOS); Rattus norvegicus [Gao 2007]
- L-arginine (inhibits peroxynitrite activation); Mus musculus [Marechal 2007]
- L-arginine methyl ester; Mus musculus [Jin 2009]
- L-Asn-methyl-L-arginine (inhibition of the isozymes in absence or presence of L-arginine); Oreochromis mossambicus x niloticus [Wang 2007a]
- L-canavanine (liver enzyme, slight inhibition of brain enzyme); Rattus norvegicus [Knowles 1990a]
- L-canavanine (not inhibitory); Ovis aries [Garcia-Pascual 1996]
- L-N-methylarginine (NOS inhibitor, complete inhibition at 0.5 mM; NOS inhibitor, complete inhibition at 0.5 mM; NOS inhibitor, complete inhibition at 0.5 mM); Homo sapiens [Mikula 2009]
- L-N6-(1-iminoethyl)lysine dihydrochloride (5 mM, 78% inhibition); Aplysia californica [Bodnarova 2005]
- L-NG-monomethyl arginine (L-NMMA); Rattus norvegicus [Yan 2021]
- L-NG-nitro-arginine-methylester; Oryctolagus cuniculus [Er 1998]
- L-Nomega-nitroarginine-(4R)-amino-L-proline amide; Homo sapiens [Igarashi 2009]
- L-Nomega-nitroarginine-2,4-L-diaminobutyramide; Homo sapiens [Igarashi 2009]
- L-omega-monomethyl L-arginine (potent competitive eNOS inhibitor, complete inhibition at 10 mM); Homo sapiens [Lenasi 2008]
- L-thiocitrulline (5 mM, above 95% inhibition); Aplysia californica [Bodnarova 2005]
- L-thiocitrulline (no isozyme specificity); Mus musculus [Jackson 2005]
- MeHg (methylmercury, impact of chronic MeHg intoxication on NADPH diaphorase (NADPH-d) activity and astrocyte mobilization in the visual cortex of the rat, overview. MeHg accumulates in the central nervous system (CNS) and preferentially accumulates in astrocytes, and it causes several neurotoxic effects, such as visual-field constriction, cerebellar ataxia and multimodal sensory disorders. MeHg-intoxicated animals display a significant decrease of NADPH-d neuropil reactivity across the visual cortex when compared to controls. The decreased neuropil reactivity to NADPH-d may also be related to MeHg-induced astrocytic dysfunction); Rattus norvegicus [Freire 2020]
- methylisothiourea (0.01 mM, about 80% residual activity); Staphylococcus aureus [Hong 2003]
- N(G),N(G)-dimethyl-L-arginine (asymmetric dimethyl arginine); Homo sapiens [Dowling 1998]
- N(G)-nitroarginine methyl ester; Mus musculus [Dooley 2008]
- N-(4-aminobutyl)-5-chloro-2-naphthalene sulfonamide; Rattus norvegicus [Bredt 1990]
- N-(6-Aminohexyl)-1-naphthalene sulfonamide; Rattus norvegicus [Bredt 1990]
- N-(6-aminohexyl)-5-chloro-1-naphthalene sulfonamide (calmodulin antagonist above 0.01 mM; i.e. W-7); Felis catus [Cote 1996]
- N-[(1,3-benzodioxol-5-yl)methyl]-1-[2-(1H-imidazol-1-yl)pyrimidin-4-yl]-4-(methoxycarbonyl)-piperazine-2-acetamide (inhibition of dimer formation in vivo and in vitro, efficiency is dependent on enzyme source); Mus musculus [McMillan 2000]
- N-iminoethyl-L-lysine (no isozyme specificity); Mus musculus [Jackson 2005]
- N-iminoethyl-L-ornithine (no isozyme specificity); Mus musculus [Jackson 2005]
- N-monomethyl-L-arginine (0.01 mM, about 55% residual activity); Staphylococcus aureus [Hong 2003]
- N-nitro-L-arginine methyl ester (0.01 mM, about 40% residual activity); Staphylococcus aureus [Hong 2003]
- N-nitro-L-arginine methyl ester (0.5 mM, 65% inhibition); Aplysia californica [Bodnarova 2005]
- N-nitro-L-arginine methyl ester (1 mM, about 50% residual activity); Entamoeba histolytica [Hernandez-Campos 2003]
- N-nitro-L-arginine methyl ester (competitive NOS inhibitor); Homo sapiens [Schmidt 2008]
- N-omega-nitro-L-arginine; Bacillus subtilis subsp. subtilis [Holden 2014]
- N1-[cis-4'-[(6''-amino-4''-methylpyridin-2''-yl)methyl]pyrrolidin-3'-yl]-N2-(4'-chlorobenzyl)ethane-1,2-diamine; Homo sapiens [Igarashi 2009]
- N1-[cis-4'-[(6''-aminopyridin-2''-yl)methyl]pyrrolidin-3'-yl]ethane-1,2-diamine; Homo sapiens [Igarashi 2009]
- N1-[trans-4'-[(6''-amino-4''-methylpyridin-2''-yl)methyl]pyrrolidin-3'-yl]-N2-(3'-chlorobenzyl)ethane-1,2-diamine; Homo sapiens [Igarashi 2009]
- nanoshutter NS1 (mixture of (2S,3S,4R,5R)-5-(6-amino-9H-purin-9-yl)-2-([2-(ethyl(4-[(E)-2-(4-nitrophenyl)ethenyl]phenyl)amino)ethyl]carbamoyl)-4-hydroxyoxolan-3-yl dihydrogen phosphate and (2R,3R,4R,5S)-2-(6-amino-9H-purin-9-yl)-5-([2-(ethyl(4-[(E)-2-(4-nitrophenyl)ethenyl]phenyl)amino)ethyl]carbamoyl)-4-hydroxyoxolan-3-yl dihydrogen phosphate. The NOS inhibitor targets the reductase domain of the enzyme); Homo sapiens [Chennoufi 2019]
- NG-methyl arginine (specific inhibition); Bacillus anthracis [Midha 2005]
- NG-methyl-L-arginine (no isozyme specificity); Mus musculus [Jackson 2005]
- Ng-monomethy-L-arginine; Mammalia [Wu 2009]
- NG-Nitro-L-arginine (complete inhibition at 1 mM, non-selective NOS inhibitor; complete inhibition at 1 mM, non-selective NOS inhibitor); Rattus norvegicus [Sullivan 2008]
- NG-Nitro-L-arginine (no isozyme specificity); Mus musculus [Jackson 2005]
- Ngamma,Ngamma-dimethyl-L-arginine; Bos taurus, Nicotiana tabacum [Nam 1998, Chandok 2003]
- Ngamma-amino-L-arginine; Rattus norvegicus [Bush 1992]
- Ngamma-hydroxy-Ngamma-methyl-L-arginine (preincubation at 37°C leads to irreversible inactivation, substrates protect); Mus musculus [Pufahl 1992]
- Ngamma-iminoethyl-L-ornithine (competitive inhibitor); Rattus norvegicus [Knowles 1990b]
- Ngamma-monomethyl-L-arginine; Rattus norvegicus, Bos taurus, Mus musculus, Homo sapiens, Felis catus [Knowles 1990a, Bush 1992, Ohshima 1992, Hecker 1991, Schmidt 1991, Werner-Felmayer 1993, Cote 1996, Nam 1998]
- Ngamma-monomethyl-L-arginine (endothelial and neuronal isoforms: reversible inhibition; L-arginine protects against enzyme inactivation, thus inactivation occurs at or near active site); Homo sapiens [Reif 1995]
- Ngamma-monomethyl-L-arginine (endothelial and neuronal isoforms: reversible inhibition; in presence of tetrahydrobiopterin 0.004 mM the neuronal isoform is inactivated; L-arginine protects against enzyme inactivation, thus inactivation occurs at or near active site); Rattus norvegicus [Reif 1995]
- Ngamma-monomethyl-L-arginine (inducible isoform: after preincubation irreversible, time- and concentration-dependent inactivation, without preincubation reversible inhibition; L-arginine protects against enzyme inactivation, thus inactivation occurs at or near active site); Mus musculus [Reif 1995]
- Ngamma-monomethyl-L-arginine (inhibits citrulline formation, not cytochrome c reduction); Bos taurus [Wolff 1992]
- Ngamma-monomethyl-L-arginine (not D-isomer, strong, competitive); Rattus norvegicus [Knowles 1990b]
- Ngamma-monomethyl-L-arginine (slightly); Rattus norvegicus, Ovis aries [Conrad 2002, Garcia-Pascual 1996]
- Ngamma-nitro-L-arginine; Bos taurus, Rattus norvegicus, Mus musculus, Homo sapiens, Felis catus, Ovis aries [Ohshima 1992, Hecker 1991, Schmidt 1991, Cote 1996, Nam 1998, Garcia-Pascual 1996]
- Ngamma-nitro-L-arginine (L-arginine protects against enzyme inactivation, thus inactivation occurs at or near active site; reversible inhibitor of inducible isoform from macrophage); Mus musculus [Reif 1995]
- Ngamma-nitro-L-arginine (competitive inhibitor); Rattus norvegicus [Knowles 1990b]
- Ngamma-nitro-L-arginine (inhibits citrulline formation, not cytochrome c reduction); Bos taurus [Wolff 1992]

References:
[Knowles 1990a] Knowles, R.G.; Merrett, M.; Salter, M.; Moncada, S. Differential induction of brain, lung and liver nitric oxide synthase by endotoxin in the rat (1990), Biochem. J., 270, 833-836.
[Bredt 1990] Bredt, D.S.; Snyder, S.H. Isolation of nitric oxide synthetase, a calmodulin-requiring enzyme (1990), Proc. Natl. Acad. Sci. USA, 87, 682-685.
[Stuehr 1992] Stuehr, D.J.; Ikeda-Saito, M. Spectral characterization of brain and macrophage nitric oxide synthases. Cytochrome P-450-like hemeproteins that contain a flavin semiquinone radical (1992), J. Biol. Chem., 267, 20547-20550.
[Pufahl 1992] Pufahl, R.A.; Nanjappan, P.G.; Woodard, R.W.; Marletta, M.A. Mechanistic probes of N-hydroxylation of L-arginine by the inducible nitric oxide synthase from murine macrophages (1992), Biochemistry, 31, 6822-6828.
[Hevel 1992] Hevel, J.M.; Marletta, M.A. Macrophage nitric oxide synthase: relationship between enzyme-bound tetrahydrobiopterin and synthase activity (1992), Biochemistry, 31, 7160-7165.
[Schmidt 1992] Schmidt, H.H.H.W.; Smith, R.M.; Nakane, M.; Murad, F. Ca2+/calmodulin-dependent NO synthase type I: a biopteroflavoprotein with Ca2+/calmodulin-independent diaphorase and reductase activities (1992), Biochemistry, 31, 3243-3249.
[Bush 1992] Bush, P.A.; Gonzalez, N.E.; Griscavage, J.M.; Ignarro, L.J. Nitric oxide synthase from cerebellum catalyzes the formation of equimolar quantities of nitric oxide and citrulline from L-arginine (1992), Biochem. Biophys. Res. Commun., 185, 960-966.
[White 1992] White, K.A.; Marletta, M.A. Nitric oxide synthase is a cytochrome P-450 type hemoprotein (1992), Biochemistry, 31, 6627-6631.
[Stuehr 1991a] Stuehr, D.J.; Cho, H.J.; Kwon, N.S.; Weise, M.F.; Nathan, C.F. Purification and characterization of the cytokine-induced macrophage nitric oxide synthase: an FAD- and FMN-containing flavoprotein (1991), Proc. Natl. Acad. Sci. USA, 88, 7773-7777.
[Ohshima 1992] Ohshima, H.; Oguchi, S.; Adachi, H.; Iida, S.; Suzuki, H.; Sugimura, T.; Esumi, H. Purification of nitric oxide synthase from bovine brain: immunological characterization and tissue distribution (1992), Biochem. Biophys. Res. Commun., 183, 238-244.
[Hecker 1991] Hecker, M.; Walsh, D.T.; Vane, J.R. On the substrate specificity of nitric oxide synthase (1991), FEBS Lett., 294, 221-224.
[Schmidt 1991] Schmidt, H.H.H.W.; Murad, F. Purification and characterization of a human NO synthase (1991), Biochem. Biophys. Res. Commun., 181, 1372-1377.
[Yui 1991a] Yui, Y.; Hattori, R.; Kosuga, K.; Eizawa, H.;Hiki, K.; Kawai, C. Purification of nitric oxide synthase from rat macrophages (1991), J. Biol. Chem., 266, 12544-12547.
[Yui 1991b] Yui, Y.; Hattori, R.; Kosuga, K.; Eizawa, H.;Hiki, K.; Ohkawa, S.; Ohnishi, K.; Terao, S.; Kawai, C. Calmodulin-independent nitric oxide synthase from rat polymorphonuclear neutrophils (1991), J. Biol. Chem., 266, 3369-3371.
[Stuehr 1991b] Stuehr, D.J.; Fasehun, O.A.; Kwon, N.S.; Gross, S.S.; Gonzalez, J.A.; Levi, R.; Nathan, C.F. Inhibition of macrophage and endothelial cell nitric oxide synthase by diphenyleneiodonium and its analogs (1991), FASEB J., 5, 98-103.
[Knowles 1990b] Knowles, R.G.; Palacios, M.; Palmer, R.M.J.; Moncada, S. Kinetic characteristics of nitric oxide synthase from rat brain (1990), Biochem. J., 269, 207-210.
[Wolff 1992] Wolff, D.J.; Datto, G.A. Identification and characterization of a calmodulin-dependent nitric oxide synthase from GH3 pituitary cells (1992), Biochem. J., 285, 201-206.
[Werner-Felmayer 1993] Werner-Felmayer, G.; Werner, E.R.; Fuchs, D.; Hausen, A.; Mayer, B.; Reibnegger, G.; Weiss, G.; Wachter, H. Calcium/calmodulin-dependent nitric oxide synthase activity in the human cervix carcinoma cell line ME-180 (1993), Biochem. J., 289, 357-361.
[Xia 1998] Xia, Y.; Tsai, A.L.; Berka, V.; Zweier, J.L. Superoxide generation from endothelial nitric-oxide synthase. A Ca2+/calmodulin-dependent and tetrahydrobiopterin regulatory process (1998), J. Biol. Chem., 273, 25804-25808.
[McMillan 2000] McMillan, K.; Adler, M.; Auld, D.S.; Baldwin, J.J.; Blasko, E.; Browne, L.J.; Chelsky, D.; Davey, D.; Dolle, R.E.; Eagen, K.A.; Erickson, S.; Feldman, R.I.; Glaser, C.B.; Mallari, C.; Morrissey, M.M.; Ohlmeyer, M.H.J.; Pan, G.; Parkinson, J.F.; Phillips, G.B.; Polokoff, M.A.; Sigal, N.H.; Vergona, R.; Whitlow, M.; Young, T.A.; Devlin, J.J Allosteric inhibitors of inducible nitric oxide synthase dimerization discovered via combinatorial chemistry (2000), Proc. Natl. Acad. Sci. USA, 97, 1506-1511.
[Campos 1995] Campos, K.L.; Giovanelli, J.; Kaufman, S. Characteristics of the nitric oxide synthase-catalyzed conversion of arginine to N-hydroxyarginine, the first oxygenation step in the enzymic synthesis of nitric oxide (1995), J. Biol. Chem., 270, 1721-1728.
[Rusche 1998] Rusche, K.M.; Spiering, M.M.; Marletta, M.A. Reactions catalyzed by tetrahydrobiopterin-free nitric oxide synthase (1998), Biochemistry, 37, 15503-15512.
[Cote 1996] Cote, J.F.; Roberge, A.G. Nitric oxide synthase in cat brain: cofactors - enzyme-substrate interaction (1996), Free Radic. Biol. Med., 21, 109-115.
[Nam 1998] Nam, S.W.; Seo, D.W.; Sung, D.S.; Han, J.W.; Hong, S.Y.; Lee, H.W. Nitric oxide synthase from bovine pancreas: purification and characterization (1998), Arch. Pharm. Res., 21, 128-134.
[Mittal 1994] Mittal, C.K.; Jadhav, A.L. Calcium-dependent inhibition of constitutive nitric oxide synthase (1994), Biochem. Biophys. Res. Commun., 203, 8-15.
[Wever 1997] Wever, R.M.F.; Van Dam, T.; Van Rijn, H.J.M.; De Groot, F.; Rabelink, T.J. Tetrahydrobiopterin regulates superoxide and nitric oxide generation by recombinant endothelial nitric oxide synthase (1997), Biochem. Biophys. Res. Commun., 237, 340-344.
[Conrad 2002] Conrad, K.P.; Powers, R.W.; Davis, A.K.; Novak, J. Citrulline is not the major product using the standard NOS activity assay on renal cortical homogenates (2002), Am. J. Physiol., 282, R303-R310.
[Garcia-Pascual 1996] Garcia-Pascual, A.; Costa, G.; Labadia, A.; Persson, K.; Triguero, D. Characterization of nitric oxide synthase activity in sheep urinary tract: functional implications (1996), Br. J. Pharmacol., 118, 905-914.
[Sheng 1996] Sheng, H.; Ignarro, L.J. Biochemical and immunohistochemical characterization of nitric oxide synthase in the rat retina (1996), Pharm. Res., 33, 29-34.
[Demady 2001] Demady, D.R.; Jianmongkol, S.; Vuletich, J.L.; Bender, A.T.; Osawa, Y. Agmatine enhances the NADPH oxidase activity of neuronal NO synthase and leads to oxidative inactivation of the enzyme (2001), Mol. Pharmacol., 59, 24-29.
[Wolff 1994] Wolff, D.J.; Lubeskie, A.; Umansky, S. The inhibition of the constitutive bovine endothelial nitric oxide synthase by imidazole and indazole agents (1994), Arch. Biochem. Biophys., 314, 360-366.
[Reif 1995] Reif, D.W.; McCreedy, S.A. N-Nitro-L-arginine and N-monomethyl-L-arginine exhibit a different pattern of inactivation toward the three nitric oxide synthases (1995), Arch. Biochem. Biophys., 320, 170-176.
[Lacza 2001] Lacza, Z.; Puskar, M.; Figueroa, J.P.; Zhang, J.; Rajapakse, N.; Busija, D.W. Mitochondrial nitric oxide synthase is constitutively active and is functionally upregulated in hypoxia (2001), Free Radic. Biol. Med., 31, 1609-1615.
[Presta 1997] Presta, A.; Liu, J.; Sessa, W.C.; Stuehr, D.J. Substrate binding and calmodulin binding to endothelial nitric oxide synthase coregulate its enzymic activity (1997), Nitric Oxide, 1, 74-87.
[Chandok 2003] Chandok, M.R.; Ytterberg, A.J.; van Wijk, K.J.; Klessig, D.F. The pathogen-inducible nitric oxide synthase (iNOS) in plants is a variant of the P protein of the glycine decarboxylase complex (2003), Cell, 113, 469-482.
[Hernandez-Campos 2003] Hernandez-Campos, M.E.; Campos-Rodriguez, R.; Tsutsumi, V.; Shibayama, M.; Garcia-Latorre, E.; Castillo-Henkel, C.; Valencia-Hernandez, I. Nitric oxide synthase in Entamoeba histolytica: its effect on rat aortic rings (2003), Exp. Parasitol., 104, 87-95.
[Hong 2003] Hong, I.S.; Kim, Y.K.; Choi, W.S.; Seo, D.W.; Yoon, J.W.; Han, J.W.; Lee, H.Y.; Lee, H.W. Purification and characterization of nitric oxide synthase from Staphylococcus aureus (2003), FEMS Microbiol. Lett., 222, 177-182.
[Lacza 2003] Lacza, Z.; Snipes, J.A.; Zhang, J.; Horvath, E.M.; Figueroa, J.P.; Szabo, C.; Busija, D.W. Mitochondrial nitric oxide synthase is not eNOS, nNOS or iNOS (2003), Free Radic. Biol. Med., 35, 1217-1228.
[Bodnarova 2005] Bodnarova, M.; Martasek, P.; Moroz, L.L. Calcium/calmodulin-dependent nitric oxide synthase activity in the CNS of Aplysia californica: biochemical characterization and link to cGMP pathways (2005), J. Inorg. Biochem., 99, 922-928.
[Fedorov 2004] Fedorov, R.; Vasan, R.; Ghosh, D.K.; Schlichting, I. Structures of nitric oxide synthase isoforms complexed with the inhibitor AR-R17477 suggest a rational basis for specificity and inhibitor design (2004), Proc. Natl. Acad. Sci. USA, 101, 5892-5897.
[Enkhbaatar 2003] Enkhbaatar, P.; Murakami, K.; Shimoda, K.; Mizutani, A.; McGuire, R.; Schmalstieg, F.; Cox, R.; Hawkins, H.; Jodoin, J.; Lee, S.; Traber, L.; Herndon, D.; Traber, D. Inhibition of neuronal nitric oxide synthase by 7-nitroindazole attenuates acute lung injury in an ovine model (2003), Am. J. Physiol., 285, R366-372.
[Dowling 1998] Dowling, R.B.; Newton, R.; Robichaud, A.; Cole, P.J.; Barnes, P.J.; Wilson, R. Effect of inhibition of nitric oxide synthase on Pseudomonas aeruginosa infection of respiratory mucosa in vitro (1998), Am. J. Respir. Cell Mol. Biol., 19, 950-958.
[Er 1998] Er, H.; Turkoz, Y.; Ozerol, I.H.; Uzmez, E. Effect of nitric oxide synthase inhibition in experimental Pseudomonas keratitis in rabbits (1998), Eur. J. Ophthalmol., 8, 137-141.
[Calderon-Cortes 2006] Calderon-Cortes, E.; Clemente-Guerrero, M.; Sierra-Campos, E.; Cortes-Rojo, C.; Gaona-Zamudio, F.J.; Villalobos-Molina, R.; Saavedra-Molina, A. Functional characterization of brain mitochondrial nitric oxide synthase during hypertension and aging (2006), Amino Acids, 30, 73-80.
[Genestra 2006] Genestra, M.; Guedes-Silva, D.; Souza, W.J.; Cysne-Finkelstein, L.; Soares-Bezerra, R.J.; Monteiro, F.P.; Leon, L.L. Nitric oxide synthase (NOS) characterization in Leishmania amazonensis axenic amastigotes (2006), Arch. Med. Res., 37, 328-333.
[Midha 2005] Midha, S.; Mishra, R.; Aziz, M.A.; Sharma, M.; Mishra, A.; Khandelwal, P.; Bhatnagar, R. Cloning, expression, and characterization of recombinant nitric oxide synthase-like protein from Bacillus anthracis (2005), Biochem. Biophys. Res. Commun., 336, 346-356.
[Jackson 2005] Jackson, S.A.; Sahni, S.; Lee, L.; Luo, Y.; Nieduzak, T.R.; Liang, G.; Chiang, Y.; Collar, N.; Fink, D.; He, W.; Laoui, A.; Merrill, J.; Boffey, R.; Crackett, P.; Rees, B.; Wong, M.; Guilloteau, J.P.; Mathieu, M.; Rebello, S.S. Design, synthesis and characterization of a novel class of coumarin-based inhibitors of inducible nitric oxide synthase (2005), Bioorg. Med. Chem., 13, 2723-2739.
[Soto 2006] Soto, I.; Lopez-Roca, T.; Blagburn, J.M.; Blanco, R.E. Changes in nNOS and NADPH diaphorase in frog retina and tectum after axotomy and FGF-2 application (2006), Brain Res., 1103, 65-75.
[Tirapelli 2008] Tirapelli, C.R.; Fukada, S.Y.; Yogi, A.; Chignalia, A.Z.; Tostes, R.C.; Bonaventura, D.; Lanchote, V.L.; Cunha, F.Q.; de Oliveira, A.M. Gender-specific vascular effects elicited by chronic ethanol consumption in rats: a role for inducible nitric oxide synthase (2008), Br. J. Pharmacol., 153, 468-479.
[Langnaese 2007] Langnaese, K.; Richter, K.; Smalla, K.H.; Krauss, M.; Thomas, U.; Wolf, G.; Laube, G. Splice-isoform specific immunolocalization of neuronal nitric oxide synthase in mouse and rat brain reveals that the PDZ-complex-building nNOSalpha beta-finger is largely exposed to antibodies (2007), Dev. Neurobiol., 67, 422-437.
[Wang 2007a] Wang, W.S.; Hung, S.W.; Lin, Y.H.; Tu, C.Y.; Wong, M.L.; Chiou, S.H.; Shieh, M.T. Purification and localization of nitric oxide synthases from hybrid tilapia (Nile tilapia x Mozambique tilapia) (2007), J. Aquat. Anim. Health, 19, 168-178.
[Marechal 2007] Marechal, A.; Mattioli, T.A.; Stuehr, D.J.; Santolini, J. Activation of peroxynitrite by inducible nitric-oxide synthase: a direct source of nitrative stress (2007), J. Biol. Chem., 282, 14101-14112.
[Gao 2007] Gao, Y.T.; Roman, L.J.; Martasek, P.; Panda, S.P.; Ishimura, Y.; Masters, B.S. Oxygen metabolism by endothelial nitric-oxide synthase (2007), J. Biol. Chem., 282, 28557-28565.
[Kim 2008] Kim, J.; Park, H.; Myung-Hyun, J.; Han, S.H.; Chung, H.; Lee, J.S.; Park, J.S.; Yoon, M.Y. The effects of anthrax lethal factor on the macrophage proteome: potential activity on nitric oxide synthases (2008), Arch. Biochem. Biophys., 472, 58-64.
[Mikula 2009] Mikula, I.; Durocher, S.; Martasek, P.; Mutus, B.; Slama-Schwok, A. Isoform-specific differences in the nitrite reductase activity of nitric oxide synthases under hypoxia (2009), Biochem. J., 418, 673-682.
[Sullivan 2008] Sullivan, J.; Smart, E.; Pollock, D.; Pollock, J. Influence of salt on subcellular localization of nitric oxide synthase activity and expression in the renal inner medulla (2008), Clin. Exp. Pharmacol. Physiol., 35, 120-125.
[Lenasi 2008] Lenasi, H.; Strucl, M. The effect of nitric oxide synthase and cyclooxygenase inhibition on cutaneous microvascular reactivity (2008), Eur. J. Appl. Physiol., 103, 719-726.
[Schmidt 2008] Schmidt, A.; Bilgasem, S.; Lorkowski, S.; Vischer, P.; Voelker, W.; Breithardt, G.; Siegel, G.; Buddecke, E. Exogenous nitric oxide regulates activity and synthesis of vascular endothelial nitric oxide synthase (2008), Eur. J. Clin. Invest., 38, 476-485.
[Lu 2008] Lu, L.; Shimizu, T.; Nakamura, K.; Yokotani, K. Brain neuronal/inducible nitric oxide synthases and cyclooxygenase-1 are involved in the bombesin-induced activation of central adrenomedullary outflow in rats (2008), Eur. J. Pharmacol., 590, 177-184.
[Sabat 2009] Sabat, J.; Stuehr, D.J.; Yeh, S.R.; Rousseau, D.L. Characterization of the proximal ligand in the P420 form of inducible nitric oxide synthase (2009), J. Am. Chem. Soc., 131, 12186-12192.
[Igarashi 2009] Igarashi, J.; Li, H.; Jamal, J.; Ji, H.; Fang, J.; Lawton, G.R.; Silverman, R.B.; Poulos, T.L. Crystal structures of constitutive nitric oxide synthases in complex with de novo designed inhibitors (2009), J. Med. Chem., 52, 2060-2066.
[Cantoni 2008] Cantoni, O.; Palomba, L.; Persichini, T.; Mariotto, S.; Suzuki, H.; Colasanti, M. Pivotal role of arachidonic acid in the regulation of neuronal nitric oxide synthase activity and inducible nitric oxide synthase expression in activated astrocytes (2008), Methods Enzymol., 440, 243-252.
[Serfozo 2008] Serfozo, Z.; Kiss, P.; Kukor, Z.; Lontay, B.; Palatka, K.; Varga, V.; Erdodi, F.; Elekes, K. Thyroid hormones affect the level and activity of nitric oxide synthase in rat cerebral cortex during postnatal development (2008), Neurochem. Res., 33, 569-578.
[Rosa 2008] Rosa, S.C.; Judas, F.; Lopes, M.C.; Mendes, A.F. Nitric oxide synthase isoforms and NF-kappaB activity in normal and osteoarthritic human chondrocytes: regulation by inducible nitric oxide (2008), Nitric Oxide, 19, 276-283.
[Jin 2009] Jin, B.Y.; Sartoretto, J.L.; Gladyshev, V.N.; Michel, T. Endothelial nitric oxide synthase negatively regulates hydrogen peroxide-stimulated AMP-activated protein kinase in endothelial cells (2009), Proc. Natl. Acad. Sci. USA, 106, 17343-17348.
[Dooley 2008] Dooley, A.; Low, S.Y.; Holmes, A.; Kidane, A.G.; Abraham, D.J.; Black, C.M.; Bruckdorfer, K.R. Nitric oxide synthase expression and activity in the tight-skin mouse model of fibrosis (2008), Rheumatology, 47, 272-280.
[Wu 2009] Wu, G.; Bazer, F.W.; Davis, T.A.; Kim, S.W.; Li, P.; Marc Rhoads, J.; Carey Satterfield, M.; Smith, S.B.; Spencer, T.E.; Yin, Y. Arginine metabolism and nutrition in growth, health and disease (2009), Amino Acids, 37, 153-168.
[Novaretti 2010] Novaretti, N.; Padovan-Neto, F.E.; Tumas, V.; da-Silva, C.A.; Del Bel, E.A. Lack of tolerance for the anti-dyskinetic effects of 7-nitroindazole, a neuronal nitric oxide synthase inhibitor, in rats (2010), Braz. J. Med. Biol. Res., 43, 1047-1053.
[Holden 2014] Holden, J.K.; Lim, N.; Poulos, T.L. Identification of redox partners and development of a novel chimeric bacterial nitric oxide synthase for structure activity analyses (2014), J. Biol. Chem., 289, 29437-29445 .
[Rouaud 2014] Rouaud, F.; Romero-Perez, M.; Wang, H.; Lobnysheva, I.; Ramassamy, B.; Henry, E.; Tauc, P.; Giacchero, D.; Boucher, J.L.; Deprez, E.; Rocchi, S.; Slama-Schwok, A. Regulation of NADPH-dependent nitric oxide and reactive oxygen species signalling in endothelial and melanoma cells by a photoactive NADPH analogue (2014), Oncotarget, 5, 10650-10664 .
[Chennoufi 2019] Chennoufi, R.; Cabrie, A.; Nguyen, N.H.; Bogliotti, N.; Simon, F.; Cinquin, B.; Tauc, P.; Boucher, J.L.; Slama-Schwok, A.; Xie, J.; Deprez, E. Light-induced formation of NO in endothelial cells by photoactivatable NADPH analogues targeting nitric-oxide synthase (2019), Biochim. Biophys. Acta, 1863, 1127-1137 .
[Yan 2021] Yan, T.; Kong, Y.; Fan, W.; Kang, J.; Chen, H.; He, H.; Huang, F. Expression of nitric oxide synthases in rat odontoblasts and the role of nitric oxide in odontoblastic differentiation of rat dental papilla cells (2021), Dev. Growth Differ., 63, 354-371 .
[Freire 2020] Freire, M.A.M.; Lima, R.R.; Nascimento, P.C.; Gomes-Leal, W.; Pereira, A. Effects of methylmercury on the pattern of NADPH diaphorase expression and astrocytic activation in the rat (2020), Ecotoxicol. Environ. Saf., 201, 110799 .
[Guerby 2021] Guerby, P.; Tasta, O.; Swiader, A.; Pont, F.; Bujold, E.; Parant, O.; Vayssiere, C.; Salvayre, R.; Negre-Salvayre, A. Role of oxidative stress in the dysfunction of the placental endothelial nitric oxide synthase in preeclampsia (2021), Redox Biol., 40, 101861 .
[Seckler 2020] Seckler, J.M.; Shen, J.; Lewis, T.H.J.; Abdulameer, M.A.; Zaman, K.; Palmer, L.A.; Bates, J.N.; Jenkins, M.W.; Lewis, S.J. NADPH diaphorase detects S-nitrosylated proteins in aldehyde-treated biological tissues (2020), Sci. Rep., 10, 21088 .